Pathway figure: One Carbon Metabolism and S-Adenosylmethionine in Non-Alcoholic Fatty Liver Disease Pathogenesis and Subtypes
Paper: One Carbon Metabolism and S-Adenosylmethionine in Non-Alcoholic Fatty Liver Disease Pathogenesis and Subtypes. David Fernández-Ramos, et al. Livers. ;2(4):243-257. PMC10137169, F1
Text mining of the figure suggests these Homo sapiens genes: GNMT, MTHFR, PPA1P2, MTR, BHMT, ADO, CBS, CTH, AHCY, PEMT, PC

Caption: One-carbon metabolism. Representation of the main reactions involved in one carbon metabolism into the cytoplasm, nucleus, and mitochondria. Represented reactions include methionine cycle, folate cycle, transsulfuration pathway, PEMT flux, and DNA methylations, connected to glycolysis via 3PG. ADO, adenosine, AHCY, S-adenosylhomocysteinase; ATP, adenosine triphosphate; BHMT, betaine-homocysteine methyltransferase; CBS, cystathionine β-synthase; CTH, γ-cystathionine lyase; DNMTs, DNA methyltransferases; FAD, Flavin adenine dinucleotide; FADH2, reduced Flavin adenine dinucleotide; GNMT, glycine-N-methyltetrahydrofolate; 5,10-CH2THF, 5,10-methylenetetrahydrofolate; MTs, methyltransferases; MTR, MTHF-homocysteine methyltransferase; MTHFR, 5,10-methylenetetrahydrofolate reductase; P, phosphate; PC, phosphatidylcholine; PE, phosphatidylethanolamine; PEMT, phosphatidylethanolamine N-methyltransferase; 3PG, 3-phosphogycerate; PPi, pyrophgosphate; SAH, S-adenosylhomocysteine; SAMe, S-adenosylmethionine; SDH, sarcosine dehydrogenase; SHMT, serine hydroxymethyltransferase; THF, tetrahydrofolate.
